A compound

## Properties
- Formula: C9H14N5O7P
- Exact mass: 335.0631
- Mol weight: 335.21

## Reactions
- 7,8-Dihydroneopterin + Orthophosphate <=> this compound + H2O (R04621, EC 3.6.1.-)
- 7,8-Dihydroneopterin 3'-triphosphate + H2O <=> this compound + Diphosphate (R04638, EC 3.6.1.67)
- 7,8-Dihydroneopterin 2',3'-cyclic phosphate + H2O <=> this compound (R10344, EC 3.1.4.56)
- 2,5-Diamino-6-(5-phospho-D-ribosylamino)pyrimidin-4(3H)-one <=> this compound + H2O (R11072, EC 4.2.1.160)
- this compound <=> 6-(Hydroxymethyl)-7,8-dihydropterin + Glycolaldehyde phosphate (R11718, EC 4.1.2.59)

## Pathways
- Folate biosynthesis (map00790)
- Metabolic pathways (map01100)
- Biosynthesis of cofactors (map01240)

## Modules
- Tetrahydrofolate biosynthesis, GTP => THF (M00126)
- Tetrahydrofolate biosynthesis, mediated by ribA and trpF, GTP => THF (M00840)

Name of this compound: Dihydroneopterin phosphate
KEGG compound C05925
Also called: 2-Amino-4-hydroxy-6-(erythro-1,2,3-trihydroxypropyl)dihydropteridine phosphate; 7,8-Dihydroneopterin 3'-phosphate

## Cross-references
- PubChem: 8213
- ChEBI: 48954
- J-GLOBAL: J2.760.636I
